Model of activation of the 5-ASA-induced checkpoint responses in colon cells
5-ASA Affects Cell Cycle Progression in Colorectal Cells by Reversibly Activating a Replication Checkpoint. M. GLORIA LUCIANI, et al. Gastroenterology. 2007 Jan;132(1):221-235. PMC1839818, F8

Model of activation of the 5-ASA-induced checkpoint responses in colon cells. Following environmental signals, 5-ASA may synergize with checkpoint sensor proteins upstream of an ATR-dependent replication checkpoint pathway. ATR, activated by association with ATRIP and recruited onto DNA replication origins, phosphorylates Chk1 on Ser345 and Ser317 and Rad17 on Ser645. The loading of claspin onto foci of replication also mediates stabilization and activation of the checkpoint kinase Chk1 and mediates the activation of the S-phase arrest. The ultimate target of Chk1 that mediates the replication stalling is yet unknown. In addition, ATR phosphorylates the tumor suppressor protein p53 on Ser15, which, although not involved in the replication checkpoint, ultimately results in p53 stabilization and transcriptional activation of downstream targets such as the CDK inhibitor p21waf1/cip1. Similarly, targets of the checkpoint kinase Chk1, not involved in the replication checkpoint, such as Cdc25A/C, are expected to be phosphorylated.
